2-Mercaptobenzothiazole degradation pathway (EAWAG Biocatalysis/Biodegradation Database)

This pathway was started by Janice Frias, University of Minnesota, BioC/MicE 5309, and completed by Carla Essenberg and Jiun-guo Yu, University of Minnesota.
2-Mercaptobenzothiazole (MBT) is used primarily as a vulcanization accelerator in the production of rubber, although it is also used to inhibit the corrosion of copper in water and as an ingredient in cutting oils and petroleum products (Whittaker et al., 2004, De Wever et al., 1998). The manufacture of MBT produces wastewaters with high levels of MBT and its derivatives, and these compounds can also be released into water by factories using MBT and by leaching from MBT-containing products, particularly rubber (De Wever et al., 1998). Many other industries also use benzothiazoles, which in some cases degrade to MBT. For example, MBT is a degradation product of a fungicide widely used in the leather and lumber industries, 2-(thiocyanomethylthio)benzothiazole (Reemtsma, Fiehn, Kalnowski, and Jekel (1995) Environ Sci Technol 29:478-485).
MBT and some of its degradation products are known to be toxic to humans and other organisms (Whittaker et al., 2004, Nawrocki et al., 2005). Both laboratory and epidemiological studies suggest that MBT acts as a carcinogen in mammals (Whittaker et al., 2004). It also has toxic effects on many bacteria, and its presence inhibits biodegradation of other compounds, including some of its own degradation products (De Wever et al., 1994, De Wever et al., 2001).
MBT is very resistant to biodegradation, and many of its degradation products are also recalcitrant. De Wever et al. (2001) review many of the biotransformations of MBT and other 2-substituted benzothiazoles (shown on the right below; most of the enzymes are postulated). Many bacteria, including strains belonging to Corynebacterium, Pseudomonas, and Escherichia coli, are capable of methylating the thiol group to produce 2-methylthiobenzothiazole (MTBT) (Drotar et al., 1987). MTBT is usually not degraded further, although Reemtsma et al. (1995) report a minor reaction producing 2-(methylsulfinyl)benzothiazole from MTBT, and Liu et al. (1983) describe a culture that can degrade MTBT.
De Wever (1995) describes the conversion of MBT to 2,2'-dithio-bis-benzothiazole (DM), benzothiazole-2-sulphonate (BTSO3), a recalcitrant red dye stuff, and recalcitrant polar compounds, as well as the partial mineralization of MBT (De Wever (1995) PhD Thesis, Faculty of Agricultural and Applied Biological Sciences, Katholieke Universiteit Leuven). Reemtsma et al. (1995) also report a very minor reaction producing benzothiazole (BT) from MBT. (This reaction is poorly characterized and thus is only balanced provisionally here.) Of these products, DM is resistant to further degradation, although Dufresne et al. (1996) describe an acidophylic Sulfobacillus disulfidooxidans sp. that can degrade it. BT is readily degraded, and a Rhodococcus erythropolis strain capable of mineralizing BTSO3 has been isolated (De Wever et al., 1998). The degradation pathways for these two metabolites appear to be similar and may share enzymatic machinery. Rhodococcus erythropolis BTSO31 converts both compounds to 2-hydroxybenzothiazole (OBT), which is then further hydroxylated to form 2,6-dihydroxybenzothiazole (De Wever et al., 1998, Besse et al., 2001). While most of these conversions require the presence of oxygen, the conversion of BTSO3 to OBT can also be carried out under anaerobic conditions (De Wever et al., 1998). A similar pathway for BT degradation has been observed in Rhodococcus rhodochrous OBT18 (De Wever et al., 1998, Besse et al., 2001) and Rhodococcus pyridinovorans PA (Haroune et al., 2002). The latter species uses a catechol 1,2-dioxygenase to open the benzene ring.
Another pathway for MBT degradation has been described (shown on the left below; enzymes are postulated) (Haroune et al., 2004). Rhodococcus rhodochrous OBT18 converts MBT into two metabolites, a cis-dihydrodiol derivative and a hydroxylated form, both of which are then converted to a diacid MBT derivative and further mineralized. Under the laboratory conditions used in this study, this pathway completely mineralized 30 percent of MBT.
The following is a text-format 2-mercaptobenzothiazole pathway map. Organisms which can initiate the pathway are given, but other organisms may also carry out later steps. Follow the links for more information on compounds or reactions.
Organisms known to start this pathway: Corynebacterium sp. SO1A; Escherichia coli HB101; Pseudomonas sp. FB1024; Pseudomonas sp. PF12; Pseudomonas sp. PF4; Rhodococcus rhodochrous OBT18.

Reactions in order from the starting compound:
1. 2-mercaptobenzothiazole dioxygenase (EC 1.14.12.-): 2-Mercaptobenzothiazole (Sc1nc2ccccc2s1) + O2 + 2H+ + 2e- => 2-Mercaptobenzothiazole-cis-6,7-dihydrodiol (O[C@H]1C=Cc2nc(S)sc2[C@H]1O); rule bt0367: vic-unsubstituted Aromatic to vic-Dihydrodihydroxyaromatic; reference: Haroune N, Combourieu B, Besse P, Sancelme M, Kloepfer A, Reemtsma T, De Wever H, Delort AM. Appl Environ Microbiol (2004) 70(10): 6315-9.
2. 2-mercaptobenzothiazole monooxygenase (EC 1.14.-.-): 2-Mercaptobenzothiazole (Sc1nc2ccccc2s1) + O2 + 2H+ + 2e- => 6-Hydroxy-2-mercaptobenzothiazole (Oc1ccc2nc(S)sc2c1) + H2O; reference: Haroune N, Combourieu B, Besse P, Sancelme M, Kloepfer A, Reemtsma T, De Wever H, Delort AM. Appl Environ Microbiol (2004) 70(10): 6315-9.
3. thiol S-methyltransferase (EC 2.1.1.9): 2-Mercaptobenzothiazole (Sc1nc2ccccc2s1) + S-adenosylmethionine => 2-(Methylthio)benzothiazole (CSc1nc2ccccc2s1) + S-adenosylhomocysteine; reference: Drotar A, Burton GA Jr, Tavernier JE, Fall R. Appl Environ Microbiol (1987) 53(7): 1626-31.
4. 2-mercaptobenzothiazole desulfurase (EC 1.8.99.-): 2-Mercaptobenzothiazole (Sc1nc2ccccc2s1) + Reduced acceptor => Benzothiazole (c1nc2ccccc2s1) + H2S + Oxidized acceptor; reference: Reemtsma, T., Fiehn, O., Kalnowski, G., and Jekel, M. (1995). Microbial Transformations and Biological Effects of Fungicide-Derived Benzothiazoles Determined in Industrial Wastewater. Environmental Science Technology 29(2),478-485.
5. no enzyme named: 2-Mercaptobenzothiazole (Sc1nc2ccccc2s1) => Benzothiazole-2-sulfonate ([O-]S(=O)(=O)c1nc2ccccc2s1); rule bt0407: Thiol to Sulfinate; rule bt0193: di-[C,O]-substituted Sulfoxide to di-[C,O]-substituted Sulfone; reference: De Wever, H. (1995). PhD Thesis, Faculty of Agricultural and Applied Biological Sciences, Katholieke Universiteit Leuven.
6. thiol oxidase (EC 1.8.3.2): 2-Mercaptobenzothiazole (Sc1nc2ccccc2s1) + O2 => 2,2'-Dithio-bis-benzothiazole (S(Sc1nc2ccccc2s1)c1nc2ccccc2s1) + H2O2; reference: De Wever, H. (1995). PhD Thesis, Faculty of Agricultural and Applied Biological Sciences, Katholieke Universiteit Leuven.
7. 2-mercaptobenzothiazole-cis-6,7-dihydrodiol dehydrogenase (EC 1.3.-.-): 2-Mercaptobenzothiazole-cis-6,7-dihydrodiol (O[C@H]1C=Cc2nc(S)sc2[C@H]1O) => 6,7-Dihydroxy-2-mercaptobenzothiazole (Oc1ccc2nc(S)sc2c1O) + 2H+ + 2e-; rule bt0255: vic-Dihydrodihydroxyaromatic to vic-Dihydroxyaromatic; reference: Haroune N, Combourieu B, Besse P, Sancelme M, Kloepfer A, Reemtsma T, De Wever H, Delort AM. Appl Environ Microbiol (2004) 70(10): 6315-9.
8. 6-hydroxy-2-mercaptobenzothiazole monooxygenase (EC 1.14.-.-): 6-Hydroxy-2-mercaptobenzothiazole (Oc1ccc2nc(S)sc2c1) + O2 + 2H+ + 2e- => 6,7-Dihydroxy-2-mercaptobenzothiazole (Oc1ccc2nc(S)sc2c1O) + H2O; rule bt0014: 1-Hydroxy-2-unsubstituted aromatic to 1,2-Dihydroxyaromatic; reference: Haroune N, Combourieu B, Besse P, Sancelme M, Kloepfer A, Reemtsma T, De Wever H, Delort AM. Appl Environ Microbiol (2004) 70(10): 6315-9.
9. 2-(methylthio)benzothiazole monooxygenase (EC 1.14.-.-): 2-(Methylthio)benzothiazole (CSc1nc2ccccc2s1) + O2 + 2e- + 2H+ => 2-(Methylsulfinyl)benzothiazole (CS(=O)c1nc2ccccc2s1) + H2O; rule bt0162: disubstituted Sulfide to disubstituted Sulfoxide; reference: Reemtsma, T., Fiehn, O., Kalnowski, G., and Jekel, M. (1995). Microbial Transformations and Biological Effects of Fungicide-Derived Benzothiazoles Determined in Industrial Wastewater. Environmental Science Technology 29(2),478-485.
10. benzothiazole monooxygenase (EC 1.14.-.-): Benzothiazole (c1nc2ccccc2s1) + O2 + 2H+ + 2e- => 2-Hydroxybenzothiazole (Oc1nc2ccccc2s1) + H2O; reference: Besse P, Combourieu B, Boyse G, Sancelme M, De Wever H, Delort AM. Appl Environ Microbiol (2001) 67(4): 1412-7.
11. benzothiazole-2-sulfonate hydrolase (EC 3.13.1.-): Benzothiazole-2-sulfonate ([O-]S(=O)(=O)c1nc2ccccc2s1) + [O] => 2-Hydroxybenzothiazole (Oc1nc2ccccc2s1) + [S]; rule bt0210: Sulfoaromatic to Aromatic alcohol; reference: De Wever H, Vereecken K, Stolz A, Verachtert H. Appl Environ Microbiol (1998) 64(9): 3270-4.
12. catechol 1,2-dioxygenase (EC 1.13.11.1): 6,7-Dihydroxy-2-mercaptobenzothiazole (Oc1ccc2nc(S)sc2c1O) + O2 => 4-[2-Carboxylatovinyl]-2-mercaptothiazole-5-carboxylate ([O-]C(=O)\C=C/c1nc(S)sc1C([O-])=O) + 2H+; rule bt0254: vic-Dihydroxyaromatic to intradiol ring cleavage; reference: Haroune N, Combourieu B, Besse P, Sancelme M, Kloepfer A, Reemtsma T, De Wever H, Delort AM. Appl Environ Microbiol (2004) 70(10): 6315-9.
13. 2-hydroxybenzothiazole monooxygenase (EC 1.14.-.-): 2-Hydroxybenzothiazole (Oc1nc2ccccc2s1) + O2 + 2H+ + 2e- => 2,6-Dihydroxybenzothiazole (Oc1nc2ccc(O)cc2s1) + H2O; reference: Besse P, Combourieu B, Boyse G, Sancelme M, De Wever H, Delort AM. Appl Environ Microbiol (2001) 67(4): 1412-7.
14. no enzyme named: 4-[2-Carboxylatovinyl]-2-mercaptothiazole-5-carboxylate ([O-]C(=O)\C=C/c1nc(S)sc1C([O-])=O) => Carbon Dioxide (O=C=O); reference: Haroune N, Combourieu B, Besse P, Sancelme M, Kloepfer A, Reemtsma T, De Wever H, Delort AM. Appl Environ Microbiol (2004) 70(10): 6315-9.
15. 2,6-dihydroxybenzothiazole monooxygenase (EC 1.14.-.-): 2,6-Dihydroxybenzothiazole (Oc1nc2ccc(O)cc2s1) + O2 + 2H+ + 2e- => 2,6,7-Trihydroxybenzothiazole (Oc1nc2ccc(O)c(O)c2s1) + H2O; rule bt0014: 1-Hydroxy-2-unsubstituted aromatic to 1,2-Dihydroxyaromatic; reference: Haroune N, Combourieu B, Besse P, Sancelme M, Reemtsma T, Kloepfer A, Diab A, Knapp JS, Baumberg S, Delort AM. Appl Environ Microbiol (2002) 68(12): 6114-20.
16. catechol 1,2-dioxygenase (EC 1.13.11.1): 2,6,7-Trihydroxybenzothiazole (Oc1nc2ccc(O)c(O)c2s1) + O2 => 4-[2-Carboxylatovinyl]-2-hydroxythiazole-5-carboxylate (Oc1nc(\C=C/C([O-])=O)c(s1)C([O-])=O) + 2H+; rule bt0254: vic-Dihydroxyaromatic to intradiol ring cleavage; reference: Haroune N, Combourieu B, Besse P, Sancelme M, Reemtsma T, Kloepfer A, Diab A, Knapp JS, Baumberg S, Delort AM. Appl Environ Microbiol (2002) 68(12): 6114-20.
17. no enzyme named: 4-[2-Carboxylatovinyl]-2-hydroxythiazole-5-carboxylate (Oc1nc(\C=C/C([O-])=O)c(s1)C([O-])=O) => Carbon Dioxide (O=C=O); reference: Haroune N, Combourieu B, Besse P, Sancelme M, Reemtsma T, Kloepfer A, Diab A, Knapp JS, Baumberg S, Delort AM. Appl Environ Microbiol (2002) 68(12): 6114-20.

Text map:
            2-Mercaptobenzothiazole             2-Mercaptobenzothiazole           2-Mercapto-            2-Mercapto-            2-Mercapto-
          Rhodococcus rhodochrous OBT18         Escherichia coli HB101           benzothiazole          benzothiazole          benzothiazole
                        |                   Corynebacterium sp. strain SO1A        microbial              microbial              microbial
                        |                       Pseudomonas sp. strains           consortium             consortium             consortium
                        |                          PF4, PF12, FB1024                   |                      |                      |
               +--------+--------+                         |                           |                      |                      |
               |                 |                         | thiol                     | 2-mercapto-          | B                    | thiol
               |                 |                         | S-methyl-                 | benzothiazole        v                      | oxidase
   2-mercapto- |                 | 2-mercapto-             | transferase               | desulfurase          |                      |
 benzothiazole |                 | benzothiazole           |                           |                      |                      |
 monooxygenase |                 | dioxygenase             v                           v                      v                      v
               |                 |                  2-(Methylthio)-              Benzothiazole          Benzothiazole-          2,2'-Dithio-
               v                 v                   benzothiazole                     |                 2-sulfonate          bis-benzothiazole
          6-Hydroxy-        2-Mercapto-                    |                           |                      |
          2-mercapto-      benzothiazole-                  |                           | benzothiazole        | benzothiazole-
         benzothiazol        cis-6,7-                      | 2-(methylthio)-           | monooxygenase        | 2-sulfonate
               |            dihydrodiol                    | benzothiazole             |                      | hydrolase
               |                 |                         | monooxygenase             |                      |
    6-hydroxy- |                 | 2-mercapto-             |                           |                      v
   2-mercapto- |                 | benzothiazole-          v                           +---------------> 2-Hydroxy-
 benzothiazole |                 | cis-6,7-           2-(Methyl-                                        benzothiazole
 monooxygenase |                 | dihydrodiol        sulfinyl)-                                              |
               |                 | dehydrogenase     benzothiazole                                            |
               |                 |                                                                            | 2-hydroxy-
               |                 |                                                                            | benzothiazole
               +--------+--------+                                                                            | monooxygenase
                        |                                                                                     |
                        v                                                                                     v
                 6,7-Dihydroxy-                                                                        2,6-Dihydroxy-
             2-mercaptobenzothiazole                                                                    benzothiazole
                        |                                                                                     |
                        |                                                                                     |
                        | catechol                                                                            | 2,6-dihydroxy-
                        | 1,2-dioxygenase                                                                     | benzothiazole
                        |                                                                                     | monooxygenase
                        v                                                                                     |
             4-[2-Carboxylatovinyl]-                                                                          v
               2-mercaptothiazole-                                                                    2,6,7-Trihydroxy-
                  5-carboxylate                                                                         benzothiazole
                        |                                                                                     |
                        |                                                                                     | catechol
                        | A                                                                                   | 1,2-dioxygenase
                        v                                                                                     |
                        |                                                                                     |
                        |                                                                                     v
                        v                                                                          4-[2-Carboxylatovinyl]-
                  Carbon dioxide                                                                      2-hydroxythiazole-
                                                                                                        5-carboxylate
                                                                                                              |
                                                                                                              |
                                                                                                              | C
                                                                                                              v
                                                                                                              |
                                                                                                              |
                                                                                                              v
                                                                                                        Carbon dioxide